Gk2 (MGI:MGI:1329027)
GO-CAM causal activity model. Organism: Mus musculus.

Other statements:
- Gk2 (located in mitochondrion) [PMID 18614015]